Curated chemical-gene interactions, Comparative Toxicogenomics Database
Organism: Rattus norvegicus

Interactions in context:
- [trans-10,cis-12-conjugated linoleic acid co-treated with the compound] results in increased expression of ADIPOR1 mRNA (PMID 17408517)
- [trans-10,cis-12-conjugated linoleic acid co-treated with the compound] results in increased expression of ADIPOR2 mRNA (PMID 17408517)
- [trans-10,cis-12-conjugated linoleic acid co-treated with the compound] results in increased activity of CYCS protein (PMID 17408517)
- [trans-10,cis-12-conjugated linoleic acid co-treated with the compound] results in increased activity of GSR protein (PMID 17408517)
- [trans-10,cis-12-conjugated linoleic acid co-treated with the compound] results in decreased phosphorylation of IRS1 protein (PMID 17408517)
- [the compound co-treated with trans-10,cis-12-conjugated linoleic acid] results in increased phosphorylation of and results in increased activity of MAP2K1 protein (PMID 17869086)
- the compound results in increased phosphorylation of and results in increased activity of MAP2K1 protein (PMID 17869086)
- [the compound co-treated with trans-10,cis-12-conjugated linoleic acid] results in increased phosphorylation of and results in increased activity of MAP2K3 protein (PMID 17869086)
- the compound results in increased phosphorylation of and results in increased activity of MAP2K3 protein (PMID 17869086)
- [trans-10,cis-12-conjugated linoleic acid co-treated with the compound] results in increased expression of PPARA mRNA (PMID 17408517)
- [trans-10,cis-12-conjugated linoleic acid co-treated with the compound] results in increased expression of PPARA protein (PMID 17408517)
- [trans-10,cis-12-conjugated linoleic acid co-treated with the compound] results in increased activity of SOD2 protein (PMID 17408517)

Compound: cis-9, trans-11-conjugated linoleic acid (MeSH C503589)
